Nonlinearities make a difference: comparison of two common Hill-type models with real muscle (CellML model)

Publication: PMID 18049823

ABSTRACT: Compared to complex structural Huxley-type models, Hill-type models phenomenologically describe muscle contraction using only few state variables. The Hill-type models dominate in the ever expanding field of musculoskeletal simulations for simplicity and low computational cost. Reasonable parameters are required to gain insight into mechanics of movement. The two most common Hill-type muscle models used contain three components. The series elastic component is connected in series to the contractile component. A parallel elastic component is either connected in parallel to both the contractile and the series elastic component (model [CC+SEC]), or is connected in parallel only with the contractile component (model [CC]). As soon as at least one of the components exhibits substantial nonlinearities, as, e.g., the contractile component by the ability to turn on and off, the two models are mechanically different. We tested which model ([CC+SEC] or [CC]) represents the cat soleus better. Ramp experiments consisting of an isometric and an isokinetic part were performed with an in situ cat soleus preparation using supramaximal nerve stimulation. Hill-type models containing force-length and force-velocity relationship, excitation-contraction coupling and series and parallel elastic force-elongation relations were fitted to the data. To test which model might represent the muscle better, the obtained parameters were compared with experimentally determined parameters. Determined in situations with negligible passive force, the force-velocity relation and the series elastic component relation are independent of the chosen model. In contrast to model [CC+SEC], these relations predicted by model [CC] were in accordance with experimental relations. In conclusion model [CC] seemed to better represent the cat soleus contraction dynamics and should be preferred in the nonlinear regression of muscle parameters and in musculoskeletal modeling.
The original paper is cited below:
Nonlinearities make a difference: comparison of two common Hill-type models with real muscle, Tobias Siebert, Christian Rode, Walter Herzog, Olaf Till and Reinhard Blickhan, 2008, Biological Cybernetics, 98, 133-143. PubMed ID: 18049823

Component contraction
  values: L_1 = -23 mm, L_2 = -14 mm, L_3 = 2 mm, L_4 = 19 mm, f_c = 0.49 newton, v_max = -141 mm per second, curv = 5.8, k_1 = 0.012 newton, k_2 = 0.317 per mm, F_1 = 4.1 newton, d_LSEC1 = 4.1 mm, k_sh = 3.3, L_m = 0.3 mm, F_im = 18.1 newton, tau = 0.006 second, v_cc = 0 mm per second, delta_L_sec1 = 4.1 mm, k = 3.5 newton per mm, L_cc = 0.1 mm, A = 1
  delta_L_sec = L_mtc + L_cc + L_m
  f_sec = {F_1 / (exp(k_sh) - 1) * (exp(k_sh * delta_L_sec / delta_L_sec1) - 1) if delta_L_sec > 0 and delta_L_sec < delta_L_sec1; F_1 + k * (delta_L_sec - delta_L_sec1) if delta_L_sec <= delta_L_sec1}
  d(L_cc)/dtime = 1 / f_v * f_sec / (A * f_L * F_im)
  f_v = (v_max - v_cc) / (v_max + v_cc * curv)
  f_L = {f_c / (L_2 - L_1) * (L_cc - L_1) if L_cc >= L_1 and L_cc <= L_2; (1 - f_c) / (-L_2) * (L_cc - L_2) if L_cc > L_2 and L_cc <= 0; 1 if L_cc > 0 and L_cc <= L_3; (-1) / (L_4 - L_3) * (L_cc - L_3) if L_cc > L_3 and L_cc <= L_4}
  L_mtc = {0.29 if time <= 1; 0.22 if time > 1 and time < 5; otherwise 0.19}